MNXR106023: Major Facilitator(MFS)

Reaction: propanoate [side 1] + (S)-lactate [side 2] = propanoate [side 2] + (S)-lactate [side 1]
Mass and charge balanced. Transport between compartments.
EC numbers: 2.A.1.13.1

The same reaction in each source database:
- BiGG r2121 (Major Facilitator(MFS)): Propionate (n-C3:0) [cytosol] + L-Lactate [extracellular] = L-Lactate [cytosol] + Propionate (n-C3:0) [extracellular]
- VMH r2121: L-lactate [cytosol] + Propionate [extracellular] => Propionate [cytosol] + L-lactate [extracellular]
